A KEGG ortholog group

[Reactions catalysed]
  Coenzyme B + Coenzyme M + 2 Oxidized ferredoxin <=> Coenzyme M 7-mercaptoheptanoylthreonine-phosphate heterodisulfide + 2 Reduced ferredoxin + 2 H+ (R11931)

[Pathways]
  Methane metabolism (map00680)
  Metabolic pathways (map01100)
  Microbial metabolism in diverse environments (map01120)
  Carbon metabolism (map01200)

[Modules]
  Methanogenesis, methanol => methane (M00356)
  Methanogenesis, acetate => methane (M00357)
  Methanogenesis, methylamine/dimethylamine/trimethylamine => methane (M00563)
  Methanogenesis, CO2 => methane (M00567)

[Functional classification]
  Enzymes > 1. Oxidoreductases > 1.8  Acting on a sulfur group of donors > 1.8.7  With an iron-sulfur protein as acceptor > 1.8.7.3  ferredoxin:CoB-CoM heterodisulfide reductase

Name of this ortholog: heterodisulfide reductase subunit A1
KEGG ortholog K22480
Symbol: hdrA1
EC: 1.8.7.3

[Cross-references]
  COG: COG1148

[References]
  Buan NR and Metcalf WW. Methanogenesis by Methanosarcina acetivorans involves two structurally and functionally distinct classes of heterodisulfide reductase. Mol Microbiol 75:843-53 (2010) doi:10.1111/j.1365-2958.2009.06990.x
